EC 4.2.1.1: carbonic anhydrase (BRENDA) (part 30 of 30)
Reaction: H2CO3 = CO2 + H2O

Patrikainen, M.S.; Tolvanen, M.E.E.; Aspatwar, A.; Barker, H.R.; Ortutay, C.; Jaenis, J.; Laitaoja, M.; Hytoenen, V.P.; Azizi, L.; Manandhar, P.; Jager, E.; Vullo, D.; Kukkurainen, S.; Hilvo, M.; Supuran, C.T.; Parkkila, S. Identification and characterization of a novel zebrafish (Danio rerio) pentraxin-carbonic anhydrase (2017), PeerJ, 5, e4128 .
Organisms: Danio rerio
Protein: E7F742
Natural substrates and products: H2CO3 <=> CO2 + H2O
Metals and ions: Zn2+ (required, metalloenzyme)
Inhibitors (-): acetazolamide (5-acetamido-1,3,4-thiadiazole-2-sulfonamide)
Ki: 0.000005 mM for acetazolamide (recombinant enzyme, pH and temperature not specified in the publication)
KM: 6.5 mM for H2CO3 (carbonate dehydratase activity, recombinant enzyme, pH and temperature not specified in the publication)
kcat: 890000 s-1 for H2CO3 (carbonate dehydratase activity, recombinant enzyme, pH and temperature not specified in the publication)
kcat/KM: 130000 mM-1 s-1 for H2CO3 (carbonate dehydratase activity, recombinant enzyme, pH and temperature not specified in the publication)
Function: malfunction (swimming pattern analysis of ca6 morphant and wild-type zebrafish, mutant phenotype of ca6 knockout fish, overview); homology modeling of isozyme CA VI including PTX domain (residues 317-530) using the structure of human isozyme CA IV as template, PDB ID 3FE4. Structure comparisons
Source tissue: brain (highest expression level of isozyme pentraxin-carbonic anhydrase); egg (very low expression level of isozyme pentraxin-carbonic anhydrase); fin (high expression level of isozyme pentraxin-carbonic anhydrase); gill; heart (very low expression level of isozyme pentraxin-carbonic anhydrase); intestine (very low expression level of isozyme pentraxin-carbonic anhydrase); kidney; liver (very low expression level of isozyme pentraxin-carbonic anhydrase); immunohistochemic analysis of enzyme distribution in zebrafish tissues, quantitative expression analysis of ca6 mRNA in wild-type and the ca6 morphant zebrafish at different stages of development; pancreas (very low expression level of isozyme pentraxin-carbonic anhydrase); skin (very low expression level of isozyme pentraxin-carbonic anhydrase); spleen (very low expression level of isozyme pentraxin-carbonic anhydrase); swim bladder (very low expression level of isozyme pentraxin-carbonic anhydrase); tail
Post-translational modification: glycoprotein (four potentially N-glycosylated Asn residues (in the motif Asn-X-Ser/Thr) are all on the surface of the monomer)
Variants: knockdown of gene ca6 via two different antisense gene ca6-morpholino oligonucleotides-injected larvae. Zebrafish cannot swim properly in the ca6 knockdown model, in underdeveloped or deflated swim bladder in ca6 morphant larvae is observed, swimming pattern analysis of ca6 morphant and wild-type zebrafish, phenotype, overview
Subunits: pentamer (5 * 58600, recombinant enzyme CA VI-PTX, SDS-PAGE, 5 * 58107, enzyme sequence without glycans and signal peptide excluded, sequence calculation)
Molecular weight: 280000 Da (recombinant enzyme CA VI-PTX, gel filtration, light scattering, and dynamic light scattering)
Cloning: gene ca6, isolation and sequencing of Danio rerio CA VI cDNA, complete with the sequence coding for the PTX domain, DNA and amino acid sequence determination and analysis, sequence comparisons and phylogenetic analysis, expression of the recombinant CA VI-PTX protein in Spodoptera frugiperda Sf9 cells using the baculovirus expression system, quantitative real-time PCR
Purification: recombinant enzyme CA VI-PTX from Spodoptera frugiperda Sf9 cells
Names used: CA VI; CA6; pentraxin-CA VI; pentraxin-carbonic anhydrase

Karacan, M.S.; Rodionova, M.V.; Tunc, T.; Venedik, K.B.; Mamas, S.; Shitov, A.V.; Zharmukhamedov, S.K.; Klimov, V.V.; Karacan, N.; Allakhverdiev, S.I. Characterization of nineteen antimony(III) complexes as potent inhibitors of photosystem II, carbonic anhydrase, and glutathione reductase (2016), Photosynth. Res., 130, 167-182 .
Organisms: Bos taurus, Pisum sativum
Protein: CA2 (P00921) [Bos taurus]; P17067 [Pisum sativum]
Natural substrates and products: H2CO3 <=> CO2 + H2O [Bos taurus, Pisum sativum]
Metals and ions: Zn2+ (required, metalloenzyme) [Bos taurus, Pisum sativum]
Inhibitors (-): 1,1'-(tribromo-lambda5-stibanediyl)bis(2-aminopyridin-1-ium) (29.9% inhibition of CO2 hydration reaction after 30 min) [Bos taurus]; 1,1'-(tribromo-lambda5-stibanediyl)bis(2-aminopyridin-1-ium) (31.6% inhibition of CO2 hydration reaction after 30 min) [Pisum sativum]; 1,1'-(tribromo-lambda5-stibanediyl)bis(2-aminopyrimidin-1-ium) (57.6% inhibition of CO2 hydration reaction after 30 min) [Bos taurus]; 1,1'-(tribromo-lambda5-stibanediyl)bis(2-aminopyrimidin-1-ium) (16.3% inhibition of CO2 hydration reaction after 30 min) [Pisum sativum]; 1,1'-(trichloro-lambda5-stibanediyl)bis(2-amino-4,6-dimethoxy-5-sulfanylpyrimidin-1-ium) (99.3% inhibition of CO2 hydration reaction after 30 min) [Bos taurus]; 1,1'-(trichloro-lambda5-stibanediyl)bis(2-amino-4,6-dimethoxy-5-sulfanylpyrimidin-1-ium) (64.8% inhibition of CO2 hydration reaction after 30 min) [Pisum sativum]; 1,1'-(trichloro-lambda5-stibanediyl)bis(2-aminopyridin-1-ium) (49.2% inhibition of CO2 hydration reaction after 30 min) [Bos taurus]; 1,1'-(trichloro-lambda5-stibanediyl)bis(2-aminopyridin-1-ium) (9.4% inhibition of CO2 hydration reaction after 30 min) [Pisum sativum]; 1,1'-(trichloro-lambda5-stibanediyl)bis(2-aminopyrimidin-1-ium) (98.4% inhibition of CO2 hydration reaction after 30 min) [Bos taurus]; 1,1'-(trichloro-lambda5-stibanediyl)bis(2-aminopyrimidin-1-ium) (90.2% inhibition of CO2 hydration reaction after 30 min) [Pisum sativum]; 1,1'-(trichloro-lambda5-stibanediyl)bis[2-amino-4,6-dimethoxy-5-[(1H-tetrazol-5-yl)sulfanyl]pyrimidin-1-ium] (14.3% inhibition of CO2 hydration reaction after 30 min) [Pisum sativum]; 12,12,12-tribromo-7-oxo-6,7a,8,9,10,12-hexahydro-7H-12lambda5-pyrrolo[1',2':1,7][1,3,5,2]triazastibepino[4,3-b][1,3]benzothiazol-13-ium (92.3% inhibition of CO2 hydration reaction after 30 min) [Bos taurus]; 12,12,12-tribromo-7-oxo-6,7a,8,9,10,12-hexahydro-7H-12lambda5-pyrrolo[1',2':1,7][1,3,5,2]triazastibepino[4,3-b][1,3]benzothiazol-13-ium (11.1% inhibition of CO2 hydration reaction after 30 min; 18.4% inhibition of CO2 hydration reaction after 30 min) [Pisum sativum]; 2-[[(5-chlorothiophen-2-yl)(hydroxy)methyl]amino]-1-(trichloro[2-[2-(5-chlorothiophen-2-yl)-2-oxoethyl]pyrimidin-1-ium-1-yl]-lambda5-stibanyl)pyrimidin-1-ium (18.7% inhibition of CO2 hydration reaction after 30 min) [Bos taurus]; 2-[[(5-chlorothiophen-2-yl)(hydroxy)methyl]amino]-1-(trichloro[2-[2-(5-chlorothiophen-2-yl)-2-oxoethyl]pyrimidin-1-ium-1-yl]-lambda5-stibanyl)pyrimidin-1-ium (62.5% inhibition of CO2 hydration reaction after 30 min) [Pisum sativum]; 3-amino-1,1,1-tribromo-4,5-dihydro-1H-1lambda5-[1,3,5,2]triazastibinino[1,6-a]benzimidazol-10-ium (35% inhibition of CO2 hydration reaction after 30 min) [Bos taurus]; 3-amino-1,1,1-trichloro-4,5-dihydro-1H-1lambda5-[1,3,5,2]triazastibinino[1,6-a]benzimidazol-10-ium (10.0% inhibition of CO2 hydration reaction after 30 min) [Pisum sativum]; 5,5,5-tribromo-1,2,3,7,8,9,9a,11,16,17a-decahydro-5H-5lambda5-dipyrrolo[2,1-c:1',2'-f][1,4,6,9,5]benzotetraazastibacycloundecine-10,17-dione (83.9% inhibition of CO2 hydration reaction after 30 min) [Bos taurus]; 5,5,5-tribromo-1,2,3,7,8,9,9a,11,16,17a-decahydro-5H-5lambda5-dipyrrolo[2,1-c:1',2'-f][1,4,6,9,5]benzotetraazastibacycloundecine-10,17-dione (9.9% inhibition of CO2 hydration reaction after 30 min) [Pisum sativum]; 6,6,6-trichloro-11-oxo-8,9,10,10a,11,12-hexahydro-6H-6lambda5-pyrimido[1,2-c]pyrrolo[2,1-g][1,3,5,2]triazastibepin-5-ium (31.0% inhibition of CO2 hydration reaction after 30 min) [Bos taurus]; 6,6,6-trichloro-11-oxo-8,9,10,10a,11,12-hexahydro-6H-6lambda5-pyrimido[1,2-c]pyrrolo[2,1-g][1,3,5,2]triazastibepin-5-ium (25.1% inhibition of CO2 hydration reaction after 30 min) [Pisum sativum]; 6-chloro-6,6-dimethyl-12-oxo-6,8,9,10,11,11a,12,13-octahydro-6lambda5-pyrido[2,1-g]pyrimido[1,2-c][1,3,5,2]triazastibepin-5-ium (99.3% inhibition of CO2 hydration reaction after 30 min) [Bos taurus]; 6-chloro-6,6-dimethyl-12-oxo-6,8,9,10,11,11a,12,13-octahydro-6lambda5-pyrido[2,1-g]pyrimido[1,2-c][1,3,5,2]triazastibepin-5-ium (22.9% inhibition of CO2 hydration reaction after 30 min) [Pisum sativum]
Inhibitors (-): dibenzyl N',N'''-(tribromo-lambda5-stibanediyl)biscarbamimidothioate (36.0% inhibition of CO2 hydration reaction after 30 min) [Bos taurus]; dibenzyl N',N'''-(trichloro-lambda5-stibanediyl)biscarbamimidothioate (26.7% inhibition of CO2 hydration reaction after 30 min) [Bos taurus]; dibenzyl N',N'''-(trichloro-lambda5-stibanediyl)biscarbamimidothioate (54.4% inhibition of CO2 hydration reaction after 30 min) [Pisum sativum]; antimony(III) complexes inhibit alpha-carbonic anhydrase isozyme II from bovine erythrocytes. No inhibition by 5 [Bos taurus]; antimony(III) complexes inhibit glutathione reductase activity of chloroplast, and a number of them also exhibit good inhibitory efficiency against the photosynthetic and carbonic anhydrase activity of Pisum sativum photosystem II [Pisum sativum]
Localisation: chloroplast [Pisum sativum]
Source tissue: commercial preparation [Bos taurus]; erythrocyte [Bos taurus]; leaf [Pisum sativum]
Names used: alpha-CA [Bos taurus]; alpha-carbonic anhydrase isozyme II [Bos taurus]; CAA [Pisum sativum]

Ip, Y.K.; Koh, C.Z.Y.; Hiong, K.C.; Choo, C.Y.L.; Boo, M.V.; Wong, W.P.; Neo, M.L.; Chew, S.F. Carbonic anhydrase 2-like in the giant clam, Tridacna squamosa characterization, localization, response to light, and possible role in the transport of inorganic carbon from the host to its symbionts (2017), Physiol. Rep., 5, e13494 .
Organisms: Tridacna squamosa
Protein: A0A2R2Y2Q1
Natural substrates and products: H2CO3 <=> CO2 + H2O
Metals and ions: Zn2+ (essential for the catalytic activity, metalloenzyme)
Function: the residues essential for CA2 catalytic activity are highly conserved, and also the hydrophobic portion of the CA2 active site (Val129, Val150, Leu209, Val218 and Trp220) and responsible for binding the substrate CO2 are fully conserved, active site structure; physiological function (CA2-like can probably take part in the increased supply of inorganic carbon (Ci) from the host clam to the symbiotic zooxanthellae when the latter conduct photosynthesis to fix Ci during light exposure)
Expression: up-regulated (exposure to light induces significant increases in the protein abundance of CA2-like in the outer mantle)
Localisation: membrane
Source tissue: mantle; the outer mantle, which contains the highest density of tertiary tubules and exosymbiont zooxanthellae, displays high level of CA2-like expression, and CA2-like is localized to the tubule epithelial cells. Cloning of CA2 homolog (CA2-like) from the fleshy and colorful outer mantle as well as the thin and whitish inner mantle of Tridacna squamosa to determine its cellular and subcellular localization. Immunofluorescent enzyme localization study; renal tubule epithelium
Subunits: x * 29600, about, sequence calculation
Cloning: gene CA2, cloned from DNA of outer and inner mantle, DNA and amino acid sequence determination and analysis, no nucleotide polymorphism is observed between the CA2-like cDNA sequences obtained from these two tissues, phylogenetic analysis, quantitative real-time PCR expression analysis of CA2-like
Names used: alpha-CA; CA2; CA2 homolog; CA2-like; carbonic anhydrase 2; dual domain-carbonic anhydrase

Soto, D.; Cordoba, J.P.; Villarreal, F.; Bartoli, C.; Schmitz, J.; Maurino, V.G.; Braun, H.P.; Pagnussat, G.C.; Zabaleta, E. Functional characterization of mutants affected in the carbonic anhydrase domain of the respiratory complex I in Arabidopsis thaliana (2015), Plant J., 83, 831-844 .
Organisms: Arabidopsis thaliana
Protein: GAMMACA2 (Q9C6B3), GAMMACAL1 (Q9FMV1), GAMMACA1 (Q9FWR5), GAMMACAL2 (Q9SMN1)
Natural substrates and products: H2CO3 <=> CO2 + H2O
Metals and ions: Zn2+ (required, metalloenzyme)
Function: malfunction (Arabidopsis thaliana mutants defective in two CA subunits show an altered photorespiratory phenotype. Mutants grown in ambient air show growth retardation compared to wild-type plants, a feature that is reversed by cultivating plants in a high-CO2 atmosphere. Under photorespiratory conditions, carbon assimilation is diminished and glycine accumulates, suggesting an imbalance with respect to photorespiration. Additionally, transcript levels of specific CA subunits are reduced in plants grown under non-photorespiratory conditions, leaves of ca2cal1 and ca2cal2 double mutants exhibited increased ROS levels. Mutants ca2cal1 and ca2cal2 show growth retardation in normal air. Mutant phenotypes, overview); malfunction (Arabidopsis thaliana mutants defective in two CA subunits show an altered photorespiratory phenotype. Mutants grown in ambient air show growth retardation compared to wild-type plants, a feature that is reversed by cultivating plants in a high-CO2 atmosphere. Under photorespiratory conditions, carbon assimilation is diminished and glycine accumulates, suggesting an imbalance with respect to photorespiration. Additionally, transcript levels of specific CA subunits are reduced in plants grown under non-photorespiratory conditions. Mutant phenotypes, overview); physiological function (the NADH-ubiquinone oxidoreductase complex (complex I, EC 1.6.5.3) is the main entrance site of electrons into the respiratory chain. In a variety of eukaryotic organisms, except animals and fungi (Opisthokonta), it contains an extra domain comprising trimers of putative gamma-carbonic anhydrases, named the CA domain, which has been proposed to be essential for assembly of complex I. The CA domain of plant complex I contributes to sustaining efficient photosynthesis under ambient (photorespiratory) conditions. The CA protein domain contains at least two different gamma-CA proteins, CA1 (At1g19580) and CA2 (At1g47260), which show conserved active-site regions, and two less well-conserved gamma-CA-like proteins, CAL1 (At5g63510) and CAL2 (At3g48680), containing non-conservative replacements of putatively important amino acids)
Expression: transcript levels of specific CA subunits depend on the CO2 level in air
Localisation: mitochondrion
Source tissue: cell suspension culture; rosette leaf
Variants: mutant phenotypes, overview
Cloning: Arabidopsis thaliana plant transformation for expression of mutant enzymes via Agrobacterium tumefaciens strain GV3101
Names used: AtCA1; AtCA2; AtCAL1; AtCAL2; gamma carbonic anhydrase 1; gamma carbonic anhydrase 2; gamma carbonic anhydrase-like 1; gamma carbonic anhydrase-like 2; gamma-CA1; gamma-CA2; gamma-CAL1; gamma-CAL2; gamma-carbonic anhydrase

Benlloch, R.; Shevela, D.; Hainzl, T.; Grundstroem, C.; Shutova, T.; Messinger, J.; Samuelsson, G.; Sauer-Eriksson, A.E. Crystal structure and functional characterization of photosystem II-associated carbonic anhydrase CAH3 in Chlamydomonas reinhardtii (2015), Plant Physiol., 167, 950-962 .
Organisms: Chlamydomonas reinhardtii
Protein: A8J4Z8 (cell wall-deficient Chlamydomonas reinhardtii mutant92 (cw92), referred to as wild-type)
Natural substrates and products: H2CO3 <=> CO2 + H2O
Metals and ions: Zn2+ (required, metalloenzyme)
Inhibitors (-): acetazolamide (binding structure analysis, overview. Each unit cell is comprised of four dimers of CrCAH3); DTT (50% inhibition at 0.5 mM, complete inhibition at above 2.5 mM); phosphate (binding structure analysis, overview. Phosphate binds to the catalytic zinc cofactor, each unit cell is comprised of four dimers of CrCAH3)
Function: malfunction (a CrCIA3 deletion mutant shows 50% reduction of the O2 evolution rate); a disulfide bond between Cys90 and Cys258 is essential for CrCAH3 activity; physiological function (in the green alga Chlamydomonas reinhardtii, a luminal carbonic anhydrase, CrCAH3 improves proton removal from phorosystem PSII, possibly by rapid reformation of HCO3- from CO2. It plays a direct role of CrCAH3 in the turnover efficiency of PSII, and a stimulating effect of CrCAH3 and CO2/HCO3- on PSII activity. Possible redox regulation of the enzyme, overview. Redox regulation in the chloroplast thylakoid lumen is a common way to regulate lumenal and photosynthetic proteins)
Localisation: enzyme CrCAH3 is associated with photosystem II, PSII; thylakoid lumen (alpha-type CA (CrCAH3) locates in the thylakoid lumen)
Variants: generation of a CrCIA3 deletion mutant. Point mutations A399C, C499G, C525G, A570G, G732C, G888C, and C903G, none of these mutations introduces changes in the CrCAH3 amino acid sequence
Subunits: dimer (enzyme CrCAH3 is a dimer at pH 4.1 that is stabilized by swapping of the N-terminal arms, a feature not previously observed in alpha-type carbonic anhydrases); each unit cell is comprised of four dimers of CrCAH3
pH optimum: 6-6.5
Temperature optimum: 20 °C (assay at)
Crystal structure: purified recombinant detagged enzyme CrCAH3 with inhibitors phosphate and acetazolamide, hanging drop vapor diffusion method, mixing of 0.001 ml of 3.6 mg/l protein in mM Tris-HCl, pH 8.0, and 150 mM NaCl, and 1 mM ligand, with 0.001 ml of reservoir solution containing 2.5 M NH4H2PO4 and 0.1 M Tris-HCl, pH 8.0, to a final pH of pH 4.1, and equilibration over 1 ml reservoir solution, at 18°C, method optimization, X-ray diffraction structure determination and analysis at 2.6-2.7 A resolution
Cloning: recombinant expression of His-tagged wild-type and mutant enzymes in Escherichia coli strain BL21 (DE3)pLysS
Purification: recombinant is-tagged wild-type and mutant enzymes from Escherichia coli strain BL21 (DE3)pLysS by nickel affinity chromatography, gel filtration, and tag cleavage by TEV protease, followed by dialysis, another step of nickel affinity chromatography, anion exchange chromatography, gel filtration, and ultrafiltration
Names used: alpha-type CA; CAH3; CrCAH3; luminal carbonic anhydrase; photosystem II-associated carbonic anhydrase

Kanth, B.; Jun, S.; Kumari, S.; Pack, S. Highly thermostable carbonic anhydrase from Persephonella marina EX-H1 its expression and characterization for CO2-sequestration applications (2014), Process Biochem., 49, 2114-2121 .
Organisms: Persephonella marina, Persephonella marina DSM 14350 / EX-H1
Protein: PERMA_1443 (C0QRB5) [Persephonella marina, Persephonella marina DSM 14350 / EX-H1]
Natural substrates and products: H2CO3 <=> CO2 + H2O [Persephonella marina, Persephonella marina DSM 14350 / EX-H1]
Substrates and products: CO2 + H2O <=> H2CO3 [Persephonella marina, Persephonella marina DSM 14350 / EX-H1]; enzyme activity measurement by determining the enzyme's CO2 hydration activity and esterase activity with substrate 4-nitrophenyl acetate. The recombinant enzyme lacking the signal peptide can efficiently catalyze the hydration of CO2, precipitating CaCO3 as calcite in the presence of Ca2+ [Persephonella marina, Persephonella marina DSM 14350 / EX-H1]
Metals and ions: Co2+ (activates the recombinant enzyme lacking the signal peptide) [Persephonella marina]; the recombinant enzyme activity is not affected significantly by the presence of Ca2+, Mg2+, or K+ ions [Persephonella marina]; Zn2+ (required, metalloenzyme, activates the recombinant enzyme lacking the signal peptide) [Persephonella marina]
Inhibitors (-): Ag+ [Persephonella marina]; Al3+ [Persephonella marina]; Cu2+ [Persephonella marina]; Fe3+ [Persephonella marina]; Hg2+ [Persephonella marina]; Pb2+ [Persephonella marina]
KM: 10.8 mM for CO2 (pH 7.8, 25°C, recombinant enzyme) [Persephonella marina]
kcat: 320000 s-1 for CO2 (pH 7.8, 25°C, recombinant enzyme) [Persephonella marina]
kcat/KM: 30000 mM-1 s-1 for CO2 (pH 7.8, 25°C, recombinant enzyme) [Persephonella marina]
Subunits: homodimer [Persephonella marina]
pH optimum: 7.4 (esterase assay at) [Persephonella marina]; 7.8-8.3 (assay at, the pH drops during the CO2 hydration reaction to pH 6.2) [Persephonella marina]
pH range: 4-10 (activity range, recombinant enzyme) [Persephonella marina]
Temperature optimum: 4 °C (esterase assay at) [Persephonella marina]; 25 °C (CO2hydration reaction, assay at) [Persephonella marina]; 35-45 °C (CA-catalyzed sequestration of CO2 hydration, assay at) [Persephonella marina]
Thermal stability: 30-100 °C (purified recombinant His-tagged enzyme lacking the signal peptide, pH 7.6, 15 min, slow decrease in the enzyme activity at temperatures up to 50°C and almost no effect beyond 50°C up to 100°C. The enzyme retains over 80% of its activity between 60°C and 100°C, the Tm is 84.5°C) [Persephonella marina]
Cloning: gene PERMA_1443, phylogenetic tree, recombinant expression of His-tagged enzyme lacking the signal peptide from codon-optimized carbonic anhydrase gene in Escherichia coli strain BL21(DE3), real-time PCR enzyme expression analysis [Persephonella marina]
Purification: recombinant His-tagged enzyme from Escherichia coli strain BL21(DE3) by nickel affinity chromatography, dialysis, and ultrafiltration [Persephonella marina]
Names used: alpha-type CA [Persephonella marina]; PERMA_1443 [Persephonella marina]; PMCA [Persephonella marina]

Al-Dhrub, A.; Sahin, S.; Ozmen, I.; Tunca, E.; Bulbul, M. Immobilization and characterization of human carbonic anhydrase I on amine functionalized magnetic nanoparticles (2017), Process Biochem., 57, 95-104 .
Organisms: Homo sapiens
Protein: CA1 (P00915)
Natural substrates and products: H2CO3 <=> CO2 + H2O
Substrates and products: enzyme activity measurement by determining the enzyme's esterase activity with substrate 4-nitrophenyl acetate
Metals and ions: Zn2+ (required, metalloenzyme)
KM: kinetics of free and immobilized enzymes with esterase activity on substrate 4-nitrophenyl acetate
Variants: enzyme immobilization on magnetic nanoparticles (MNPs) by co-precipitation method. Silica coating with tetraethyl orthosilicate and amine functionalization of silica coated MNPs by using 3-aminopropyltriethoxysilane are performed. After activation with glutaraldehyde of silica coated MNPs, human carbonic anhydrase (hCA I) is immobilized on silica coated MNPs. Characterization of nanoparticles by transmission electron microscopy, fourier transform infrared spectroscopy, X-ray powder diffraction, and vibrating sample magnetometer. Method evaluation and optimization with respecto to activity, kinetic parameters (Km, Vmax, kcat, kcat/Km), thermal stability, storage stability and reusability of immobilized enzyme, overview. The immobilized hCA I possesses a better thermal stability than free hCA I at 30-50°C. After 40 days storage, the free hCA I sustains 50% and 0.11% of its original activity, whereas the immobilized hCA I retains 89% and 85% of its original activity at 4°C and 25°C, respectively. The immobilized hCA I retains 61% of its initial activity after successively utilization for 13 cycles
pH optimum: 8 (immobilized enzyme)
Temperature optimum: 25 °C (immobilized enzyme)
Storage: after 40 days storage, the free hCA I sustains 50% and 0.11% of its original activity, whereas the immobilized hCA I retains 89% and 85% of its original activity at 4°C and 25°C, respectively
Purification: native isozyme hCA I from human blood erythrocytes by L-tyrosine-p-aminobenzene sulfonamide affinity chromatography
Application: immobilized hCA I on the magnetic nanoparticles has high operational stability and magnetic recovery which is desirable for biotechnological applications
Names used: CA1; hCA I; human carbonic anhydrase I